Pathway figure: The mechanisms of this study
Paper: Acute myeloid leukemia (AML)-derived bone mesenchymal stem cell exosomal METTL14 promotes AML cell growth and glycolysis by HOXA3/WNT7B axis. Wanying Liu, et al. Cell Biol Toxicol. 2026 Jan 29;42(1). PMC12894161, F9
Candidate Homo sapiens genes, from OCR of the figure and alias matching: METTL14, HOXA3, WNT7B

Caption: Summary of the mechanisms of this study. Exosomal METTL14 from AML-MSC promoted AML cell proliferation, glycolysis and inhibited apoptosis by HOXA3/WNT7B pathway
